Putative methyltransferase (SCATT_p09040, UniProt F8JNE0)

Organism: Streptantibioticus cattleyicolor NRRL 8057 = DSM 46488

Reactions catalysed:
Carbapenem biosynthesis intermediate 1 <=> Carbapenem biosynthesis intermediate 2